Organism: Pseudomonas aeruginosa PAO1
Location: Cytoplasmic
General function: generation of precursor metabolites and energy, carbon utilization, cellular catabolic process, DNA repair, regulation of carbon utilization, pathogenesis, quorum sensing, regulation of single-species biofilm formation
Specific function: nuclease activity

## Gene Ontology
Function: nuclease activity
Process: generation of precursor metabolites and energy; carbon utilization; cellular catabolic process; DNA repair; regulation of carbon utilization; pathogenesis; quorum sensing; regulation of single-species biofilm formation

Protein: catabolite repression control protein (crc, PA5332)